Relations of Homo sapiens SCGB1B2P in Comparative Toxicogenomics Database, through Pathway Commons

SCGB1B2P is affected by benzo[a]pyrene [PMID 27901495]; valproic acid [PMID 29154799].